L-methionine biosynthesis via de novo pathway in Campylobacter jejuni subsp. jejuni serotype O:2 (strain ATCC 700819 / NCTC 11168)

Class: Amino-acid biosynthesis

Sub-pathway: L-homoserine from L-aspartate
Step 2 of 3: Aspartate-semialdehyde dehydrogenase, gene asd (Cj1023c), UniProt Q59291, EC 1.2.1.11
  L-aspartate 4-semialdehyde + phosphate + NADP(+) = 4-phospho-L-aspartate + NADPH + H(+) [RHEA:24284]
  Function: Catalyzes the NADPH-dependent formation of L-aspartate-semialdehyde (L-ASA) by the reductive dephosphorylation of L-aspartyl-4-phosphate.
  Evidence for the pathway: by sequence model

Sub-pathway: L-methionine from L-homocysteine (MetE route)
Step 1 of 1: 5-methyltetrahydropteroyltriglutamate--homocysteine methyltransferase, gene metE (Cj1201), UniProt Q9PN94, EC 2.1.1.14
  5-methyltetrahydropteroyltri-L-glutamate + L-homocysteine = tetrahydropteroyltri-L-glutamate + L-methionine [RHEA:21196]
  Cofactors: Zn(2+)
  Function: Catalyzes the transfer of a methyl group from 5-methyltetrahydrofolate to homocysteine resulting in methionine formation.
  Evidence for the pathway: by sequence model

Sub-pathway: O-acetyl-L-homoserine from L-homoserine
Step 1 of 1: Homoserine O-acetyltransferase, gene metAA (Cj1726c), UniProt Q9PLV2, EC 2.3.1.31
  L-homoserine + acetyl-CoA = O-acetyl-L-homoserine + CoA [RHEA:13701]
  Location: Cytoplasm
  Function: Transfers an acetyl group from acetyl-CoA to L-homoserine, forming acetyl-L-homoserine.
  Evidence for the pathway: by sequence model
